Organism: Escherichia coli (strain K12 / MC4100 / BW2952)

Member: L-fucose mutarotase, gene fucU (BWG_2542), UniProt C4ZZV9, EC 5.1.3.29
  alpha-L-fucose = beta-L-fucose [RHEA:25580]
  Location: Cytoplasm
  Function: Involved in the anomeric conversion of L-fucose.
  Evidence for the pathway: by sequence model

Pathway: L-fucose metabolism (carbohydrate metabolism) in Escherichia coli (strain K12 / MC4100 / BW2952).
